Reaction catalysed:
- ent-kaur-16-ene + 3 reduced [NADPH--hemoprotein reductase] + 3 O2 = ent-kaur-16-en-19-oate + 3 oxidized [NADPH--hemoprotein reductase] + 4 H2O + 4 H(+)
Rhea reactions: ent-kaur-16-ene + 3 reduced [NADPH--hemoprotein reductase] + 3 O2 = ent-kaur-16-en-19-oate + 3 oxidized [NADPH--hemoprotein reductase] + 4 H2O + 4 H(+) (RHEA:32323)
Cofactors recorded on its proteins: heme (6)
Pathways recorded on its proteins:
- Plant hormone biosynthesis; gibberellin biosynthesis (6)

Swiss-Prot proteins (6 in 6 organisms):
- Arabidopsis thaliana (Mouse-ear cress): KO (Q93ZB2)
- Fusarium fujikuroi (Bakanae and foot rot disease fungus) (Gibberella fujikuroi): CYP503A1 (O94142)
- Gibberella fujikuroi (strain CBS 195.34 / IMI 58289 / NRRL A-6831) (Bakanae and foot rot disease fungus) (Fusarium fujikuroi): P450-4 (S0E3D0)
- Gibberella intermedia (Bulb rot disease fungus) (Fusarium proliferatum): CYP503A1 (Q701P2)
- Oryza sativa subsp. japonica (Rice): CYP701A6 (Q5Z5R4)
- Salvia miltiorrhiza (Chinese sage): KO (A0A0G2RKY1)

This is EC 1.14.14.86, ent-kaurene monooxygenase.
Other names: ent-kaurene oxidase
Class: Oxidoreductases (EC 1.-.-.-) > Acting on paired donors, with incorporation or reduction of molecular oxygen. The oxygen incorporated need not be derived from O2 (EC 1.14.-.-) > With reduced flavin or flavoprotein as one donor, and incorporation of one atom of oxygen (EC 1.14.14.-)
Comments:
- A cytochrome P450 (heme thiolate) protein found in plants.
- Catalyzes three successive oxidations of the 4-methyl group of ent-kaurene giving kaurenoic acid.
- Formerly EC 1.14.13.78.
